MNXR131001: reaction in the MetaNetX namespace

Reaction: L-alanyl-L-histidine (MNXM1368628) = L-Alanyl-D-histidine (MNXM168074)
Mass and charge balanced.
Compounds:
- L-alanyl-L-histidine (MNXM1368628; chebi:74388), C9H14N4O3, charge 0, SMILES C[C@H]([NH3+])C(=O)N[C@@H](CC1=CN=CN1)C(=O)[O-]
- L-Alanyl-D-histidine (MNXM168074; sabiorkM:27292), C9H14N4O3, charge 0, SMILES C[C@H](N)C(O)=N[C@H](CC1=CN=CN1)C(=O)O
EC numbers: 5.1.1

The same reaction in each source database:
- SABIO-RK 12009: L-Alanyl-L-histidine = L-Alanyl-D-histidine
